Pathway figure: Interactions between the ERK1/2 signaling pathway and PCAF play a key role in PE-induced cardiomyocyte hypertrophy
Paper: Interactions between the ERK1/2 signaling pathway and PCAF play a key role in PE-induced cardiomyocyte hypertrophy. Qian Mao, et al. Mol Med Rep. 2021 Sep;24(3):636. PMC8281443, F7
Automatic matches of the figure's words to Homo sapiens gene names (unchecked): MAPK3, MAPK1, KAT2B, NPPB, NPPA

Caption: ERK 1/2 cell signaling pathway. The interaction between p-ERK1/2 and PCAF leads to a reduction in H3K9ac in PE-induced cardiomyocyte hypertrophy. p-, phospho-; PCAF, P300/CBP-associated factor; ANP, atrial natriuretic peptide; β-MHC, β-myosin heavy chain; BNP, brain natriuretic peptide; MEF2C, myocyte enhancer factor 2C; H3K9ac, histone 3 acetylation K9; PE, phenylephrine; ERK, extracellular signal-regulated protein kinase.
